CCL5-CCR1 axis promotes neuroinflammation via ERK1/ERK2 (Human)
GO-CAM causal activity model. Organism: Homo sapiens.
Gene products: CCL5, CCR1, MAPK1, MAPK3, TTC1

Steps, upstream to downstream:
1. chemoattractant activity, enabled by CCL5 [direct assay: PMID 15001559]
   input: CCR1 [PMID 23276697]
   occurs in: extracellular region [PMID 29772059]
   part of: chemokine-mediated signaling pathway (part of positive regulation of neuroinflammatory response) [PMID 23276697]
   directly positively regulates (+) step 2 (CCR1 C-C chemokine receptor activity) [direct assay: PMID 15001559]

2. C-C chemokine receptor activity, enabled by CCR1 [direct assay: PMID 10734056]
   occurs in: plasma membrane [PMID 10660125]
   part of: chemokine-mediated signaling pathway (part of positive regulation of neuroinflammatory response) [PMID 23276697]
   indirectly positively regulates (+) step 3 (TTC1 protein-macromolecule adaptor activity) [direct assay: PMID 10734056]

3. protein-macromolecule adaptor activity, enabled by TTC1 [direct assay: PMID 22711498]
   occurs in: cytoplasm [PMID 22711498]
   part of: chemokine-mediated signaling pathway (part of positive regulation of neuroinflammatory response) [GO_REF:0000024]
   indirectly positively regulates (+) step 5 (MAPK3 MAP kinase activity) [direct assay: PMID 22711498]; step 4 (MAPK1 MAP kinase activity) [direct assay: PMID 22711498]

4. MAP kinase activity, enabled by MAPK1 [direct assay: PMID 38503280]
   occurs in: cytoplasm [PMID 32721402]
   part of: chemokine-mediated signaling pathway (part of positive regulation of neuroinflammatory response) [GO_REF:0000024]

5. MAP kinase activity, enabled by MAPK3 [direct assay: PMID 8388392]
   occurs in: cytoplasm [PMID 37208329]
   part of: chemokine-mediated signaling pathway (part of positive regulation of neuroinflammatory response) [GO_REF:0000024]